# The Light-driven Calcium Ion Transporter (L-CAT) Family (TC 3.F.2)

Transporter Classification Database family. Class 3: Primary Active Transporters; subclass 3.F: .

The Light-driven Calcium Ion Transporter (L-CAT) Family Active transport is driven by light-induced electron transfer in a photoactive molecule that is asymmetrically disposed across a lipid bilayer (Bennett et al. 2002). The system comprises a synthetic, light-driven transmembrane Ca2+ pump based on a redox-sensitive, lipophilic Ca2+-binding shuttle molecule whose function is powered by an intramembrane artificial photosynthetic reaction centre. The resulting structure transports calcium ions across the bilayer of a liposome to develop both a calcium ion concentration gradient and a membrane potential, expanding Mitchell's concept of a redox loop mechanism for protons to include divalent cations. Although the quantum yield is relatively low (approximately 1 per cent), the Ca2+ electrochemical potential developed is significant.